Relations of Homo sapiens APLF in Comparative Toxicogenomics Database, through Pathway Commons
Pathway Commons computed the links between genes from records about chemicals. Many just mean that two genes share a chemical or a treatment in the cited papers.

APLF has its expression controlled by PPARA [PMID 19710929].
APLF is affected by 17beta-estradiol [PMID 31646340, 35192832]; Arsenic [PMID 25304211]; N(alpha)-methyl-L-tryptophan [PMID 31054353]; all-trans-retinoic acid [PMID 33167477]; arsenite(3-) [PMID 31646340]; cadmium atom [PMID 31646340]; cisplatin [PMID 27392435]; clothianidin [PMID 31626844]; doxorubicin [PMID 29803840]; ethyl methanesulfonate [PMID 23649840]; folic acid [PMID 21867686]; fulvestrant [PMID 31646340]; malathion [PMID 37047231]; methyl methanesulfonate [PMID 23649840]; perfluorohexanesulfonic acid [PMID 25812627, 37995155]; perfluorononanoic acid [PMID 25812627]; perfluorooctane-1-sulfonic acid [PMID 25812627]; perfluorooctanoic acid [PMID 25812627, 36326898]; pirinixic acid [PMID 19710929]; sodium arsenite [PMID 34032870]; sunitinib [PMID 31533062]; trichostatin A [PMID 24935251, 28542535]; valproic acid [PMID 29154799].